Regulon: DVU2644 regulon
Species: Desulfovibrio vulgaris Hildenborough
Database: RegPrecise 3
Biological process: Amino acid metabolism
Regulator family: GntR/Others
Regulator locus tag: DVU2644
Regulog: DVU2644 - Desulfovibrionales
Regulator type: Transcription factor
Size: 4 genes in 1 operons
Method: comparative genomics reconstruction; positions are relative to the first gene's start codon

Regulated operons:
Operon DVU2647-DVU2646-DVU2645-DVU2644
  Site: AAAATGTCGACATTTA at -42 (score 5.8)
  DVU2647: endoribonuclease, L-PSP family
  DVU2646: 1-aminocyclopropane-1-carboxylate deaminase
  DVU2645: Na+/H+ antiporter family protein
  DVU2644: transcriptional regulator, GntR family
